L-lysine biosynthesis via AAA pathway in Caldivirga maquilingensis (strain ATCC 700844 / DSM 13496 / JCM 10307 / IC-167)

Class: Amino-acid biosynthesis

Sub-pathway: L-lysine from L-alpha-aminoadipate (Thermus route)
Step 2 of 5: Putative [LysW]-aminoadipate/[LysW]-glutamate kinase, gene lysZ (Cmaq_1300), UniProt A8M8Q8, EC 2.7.2.17, 2.7.2.19
  [amino-group carrier protein]-C-terminal-N-(1,4-dicarboxybutan-1-yl)-L-glutamine + ATP = [amino-group carrier protein]-C-terminal-N-(1-carboxy-5-phosphooxy-5-oxopentan-1-yl)-L-glutamine + ADP [RHEA:41944]
  [amino-group carrier protein]-C-terminal-gamma-(L-glutamyl)-L-glutamate + ATP = [amino-group carrier protein]-C-terminal-gamma-(5-phospho-L-glutamyl)-L-glutamate + ADP [RHEA:52632]
  Location: Cytoplasm
  Function: Involved in both the arginine and lysine biosynthetic pathways. Phosphorylates the LysW-bound precursors glutamate (for arginine biosynthesis), respectively alpha-aminoadipate (for lysine biosynthesis).
  Evidence for the pathway: by sequence model
Step 3 of 5: Putative [LysW]-L-2-aminoadipate/[LysW]-L-glutamate phosphate reductase, gene lysY (Cmaq_1301), UniProt A8M8Q9, EC 1.2.1.103, 1.2.1.106
  [amino-group carrier protein]-C-terminal-N-(1-carboxy-5-oxopentan-1-yl)-L-glutamine + phosphate + NADP(+) = [amino-group carrier protein]-C-terminal-N-(1-carboxy-5-phosphooxy-5-oxopentan-1-yl)-L-glutamine + NADPH + H(+) [RHEA:41948]
  [amino-group carrier protein]-C-terminal-gamma-(L-glutamyl-5-semialdehyde)-L-glutamate + phosphate + NADP(+) = [amino-group carrier protein]-C-terminal-gamma-(5-phospho-L-glutamyl)-L-glutamate + NADPH + H(+) [RHEA:52668]
  Location: Cytoplasm
  Evidence for the pathway: by sequence model
